Signed pathway graph from BioCarta. Organism: Homo sapiens.

- DFFB activates or gives rise to (+) DFFB
- DFFB promotes (+) DNA fragmentation during apoptosis (process); degradation (process)
- CASP3 activates or gives rise to (+) CASP3 0-0
- ICAD/CAD promotes (+) degradation (process)
- PRF1 activates or gives rise to (+) GZMB
- SET is released or formed from SET/NME1/HMG2/Ape1/pp32
- SET promotes (+) regulation of transcription (process); DNA repair (process)
- NME1 is released or formed from SET/NME1/HMG2/Ape1/pp32
- NME1 promotes (+) DNA fragmentation during apoptosis (process)
- HMGB2 is released or formed from SET/NME1/HMG2/Ape1/pp32
- APEX1 is released or formed from SET/NME1/HMG2/Ape1/pp32
- APEX1 promotes (+) regulation of transcription (process); DNA repair (process)
- ANP32A is released or formed from SET/NME1/HMG2/Ape1/pp32
- ANP32A promotes (+) regulation of transcription (process); DNA repair (process)
- GZMA activates or gives rise to (+) SET/NME1/HMG2/Ape1/pp32; GZMA; GZMB
- GZMB activates or gives rise to (+) CASP3 0-0; GZMA
- CASP3 0-0 promotes (+) degradation (process)

Genes (11): ANP32A, APEX1, CAD, CASP3, DFFB, GZMA, GZMB, HMGB2, NME1, PRF1, SET

Pathway: granzyme a mediated apoptosis pathway